Reaction: 4'-O-Methylnorbelladine + [Reduced NADPH---hemoprotein reductase] + Oxygen <=> N-Demethylnarwedine + [Oxidized NADPH---hemoprotein reductase] + 2 H2O
KEGG reaction R08440

Equation
4'-O-Methylnorbelladine + [Reduced NADPH---hemoprotein reductase] + Oxygen <=> N-Demethylnarwedine + [Oxidized NADPH---hemoprotein reductase] + 2 H2O

Compounds
- H2O (C00001, H2O)
- Oxygen (C00007, O2)
- [Reduced NADPH---hemoprotein reductase] (C03024)
- [Oxidized NADPH---hemoprotein reductase] (C03161)
- 4'-O-Methylnorbelladine (C16702, C16H19NO3)
- N-Demethylnarwedine (C16703, C16H17NO3)

Substrate-product pairs
- 4'-O-Methylnorbelladine / N-Demethylnarwedine (RC02283)

Pathways
- Isoquinoline alkaloid biosynthesis (map00950)
- Biosynthesis of secondary metabolites (map01110)

Enzymes
- (EC 1.14.19.-)

Orthologs
- noroxomaritidine synthase (CYP96T1, K21208)
